yybP-ykoY regulon
Shewanella denitrificans OS217, RegPrecise 3

Regulator family: RF00080
Regulog: yybP-ykoY - Shewanellaceae
Regulator type: RNA regulatory element
Size: 1 genes in 1 operons
Method: comparative genomics reconstruction; positions are relative to the first gene's start codon

Regulated operons:
Operon COG2119
  Element: CGCCTCGTATTTAGG... at -226 (score 45.6)
  COG2119 (Sden_0682): Predicted memrane protein, COG2119
